# kenpaullone
Type: synthetic organic

Targets:
cyclin dependent kinase 1 (inhibitor, inhibition; pIC50 6.4; spiny starfish; PMID 10363974)
cyclin dependent kinase 2 (inhibitor, inhibition; pIC50 6.2; spiny starfish; PMID 10363974)
cyclin dependent kinase 5 (inhibitor, inhibition; pIC50 6.1; bovine; PMID 10363974)
glycogen synthase kinase 3 beta [GSK3B] (inhibitor, inhibition; pIC50 7.6; human; PMID 11013232)